Coenzyme A biosynthesis in Hyphomonas neptunium (strain ATCC 15444)

Class: Cofactor biosynthesis

Sub-pathway: CoA from (R)-pantothenate
Step 1 of 5: Type III pantothenate kinase, gene coaX (HNE_1760), UniProt Q0C1C9, EC 2.7.1.33
  (R)-pantothenate + ATP = (R)-4'-phosphopantothenate + ADP + H(+) [RHEA:16373]
  Cofactors: NH4(+), K(+)
  Location: Cytoplasm
  Function: Catalyzes the phosphorylation of pantothenate (Pan), the first step in CoA biosynthesis.
  Evidence for the pathway: by sequence model
